Pathway figure: Developmental pathways in liver cancer
Paper: Maladaptive regeneration — the reawakening of developmental pathways in NASH and fibrosis. Changyu Zhu, et al. Nat Rev Gastroenterol Hepatol. ;18(2):131-142. PMC7854502, F5
Text mining of the figure suggests these Homo sapiens genes: RBPJ, IGF2, SPP1, SOX9, CTNNB1, IHH, NUAK2, GLUL, PPARA
Text mining of the figure suggests these Mus musculus genes: Rbpj, Igf2, Spp1, Sox9, Ctnnb1, Ihh, Nuak2, Tme, Glul, Ppara

Caption: In the injured and fibrotic liver, hepatocyte developmental pathway activity results in proliferation and cellular transformation. Notch activation induces a range of cell-cycle genes, the autocrine mitogen Igf2, and biliary and progenitor-associated genes (that is, Sox9 and Spp1) that regulate the tumour microenvironment (TME) and cellular plasticity. Enhanced cell–cell contact and extracellular matrix (ECM) stiffness as well as a variety of nutrient factors, such as bile acids and cholesterol, increase YAP–TAZ stability, nuclear translocation, and transcription factor TEAD activity to augment proliferation and influence cellular metabolism and the TME to favour tumorigenesis, and might drive further Notch activity. In parallel, β-catenin activation, in part due to driver mutations in Ctnnb1, induces a T cell factor (TCF)-dependent proliferative response, alters hepatocyte metabolism via regulation of glutamine synthetase (encoded by Glul) and peroxisome proliferator-activated receptor-α (encoded by Ppara), and promotes tumoural T cell exclusion. HSC, hepatic stellate cell; NICD, Notch intracellular domain; RBPJ, immunoglobulin-κJ region.
